Relations of Homo sapiens TAAR6 in Comparative Toxicogenomics Database, through Pathway Commons
This database curates links between chemicals and genes. Its gene-to-gene pairs are inferred by rule, often only because both genes are linked to the same chemical, so the cited papers may not show a direct effect.

TAAR6 is affected by CGP 52608 [PMID 28238834]; benzo[a]pyrene [PMID 27901495]; leflunomide [PMID 28988120]; polychlorobiphenyl [PMID 21334430].
TAAR6 is in a complex with RORA.